MNXR144483: D-alanine--D-alanine ligase

Reaction: D-alanine (MNXM1105731) + 2-hydroxybutanoate (MNXM1363880) + ATP (MNXM3) = D-Alanyl-D-2-hydroxybutanoate (MNXM163789) + ADP (MNXM40333) + phosphate (MNXM9)
Not balanced or not checked.
Compounds:
- D-alanine (MNXM1105731; chebi:57416), C3H7NO2, charge 0, SMILES C[C@@H]([NH3+])C(=O)[O-]
- 2-hydroxybutanoate (MNXM1363880; chebi:64552), C4H7O3, charge -1, SMILES CCC(O)C(=O)[O-]
- ATP (MNXM3; chebi:30616), C10H12N5O13P3, charge -4, SMILES NC1=NC=NC2=C1N=CN2[C@@H]1O[C@H](COP(=O)([O-])OP(=O)([O-])OP(=O)([O-])[O-])[C@@H](O)[C@H]1O
- D-Alanyl-D-2-hydroxybutanoate (MNXM163789; sabiorkM:23448)
- ADP (MNXM40333; chebi:456216), C10H12N5O10P2, charge -3, SMILES NC1=NC=NC2=C1N=CN2[C@@H]1O[C@H](COP(=O)([O-])OP(=O)([O-])[O-])[C@@H](O)[C@H]1O
- phosphate (MNXM9; chebi:43474), HO4P, charge -2, SMILES [H]OP(=O)([O-])[O-]
EC numbers: 6.3.2.4 (D-alanine--D-alanine ligase)

The same reaction in each source database:
- SABIO-RK 9631: ATP + D-Alanine + 2-Hydroxybutyrate = ADP + Phosphate + D-Alanyl-D-2-hydroxybutanoate
